Organism: Anaeromyxobacter dehalogenans (strain 2CP-C)

Member: Bifunctional protein GlmU, gene glmU (Adeh_3958), UniProt Q2IGL4, EC 2.7.7.23, 2.3.1.157
  alpha-D-glucosamine 1-phosphate + acetyl-CoA = N-acetyl-alpha-D-glucosamine 1-phosphate + CoA + H(+) [RHEA:13725]
  N-acetyl-alpha-D-glucosamine 1-phosphate + UTP + H(+) = UDP-N-acetyl-alpha-D-glucosamine + diphosphate [RHEA:13509]
  Cofactors: Mg(2+)
  Location: Cytoplasm
  Function: Catalyzes the last two sequential reactions in the de novo biosynthetic pathway for UDP-N-acetylglucosamine (UDP-GlcNAc). The C-terminal domain catalyzes the transfer of acetyl group from acetyl coenzyme A to glucosamine-1-phosphate (GlcN-1-P) to produce N-acetylglucosamine-1-phosphate (GlcNAc-1-P), which is converted into UDP-GlcNAc by the transfer of uridine 5-monophosphate (from uridine 5-triphosphate), a reaction catalyzed by the N-terminal domain.
  Evidence for the pathway: by sequence model
Member: Lipid-A-disaccharide synthase, gene lpxB (Adeh_2625), UniProt Q2IL69, EC 2.4.1.182
  a lipid X + a UDP-2-N,3-O-bis[(3R)-3-hydroxyacyl]-alpha-D-glucosamine = a lipid A disaccharide + UDP + H(+) [RHEA:67828]
  Evidence for the pathway: by sequence model
Member: UDP-3-O-acylglucosamine N-acyltransferase, gene lpxD (Adeh_1083), UniProt Q2IPX9, EC 2.3.1.191
  a UDP-3-O-[(3R)-3-hydroxyacyl]-alpha-D-glucosamine + a (3R)-hydroxyacyl-[ACP] = a UDP-2-N,3-O-bis[(3R)-3-hydroxyacyl]-alpha-D-glucosamine + holo-[ACP] + H(+) [RHEA:53836]
  Function: Catalyzes the N-acylation of UDP-3-O-acylglucosamine using 3-hydroxyacyl-ACP as the acyl donor. Is involved in the biosynthesis of lipid A, a phosphorylated glycolipid that anchors the lipopolysaccharide to the outer membrane of the cell.
  Evidence for the pathway: by sequence model

Pathway: LPS lipid A biosynthesis (bacterial outer membrane biogenesis) in Anaeromyxobacter dehalogenans (strain 2CP-C).
